L-ornithine biosynthesis I

Organism: Arabidopsis thaliana
Source: AraCyc PMN 17

Steps:
1. acetyl-CoA + L-glutamate => N-acetyl-L-glutamate + coenzyme A + H+ (EC 2.3.1.1; N-ACETYLTRANSFER-RXN)
   enzyme: amino-acid N-acetyltransferase, encoded by AT2G37500, AT5G67430, AT1G60000, AT4G37670, AT2G22910, AT2G22905
2. N-acetyl-L-glutamate + ATP <=> N-acetylglutamyl-phosphate + ADP (EC 2.7.2.8; ACETYLGLUTKIN-RXN)
   enzyme: acetylglutamate kinase, encoded by AT3G57560
3. H+ + N-acetylglutamyl-phosphate + NADPH <=> N-acetyl-L-glutamate 5-semialdehyde + NADP+ + phosphate (EC 1.2.1.38; N-ACETYLGLUTPREDUCT-RXN)
   enzyme: N-acetyl-gamma-glutamyl-phosphate reductase, encoded by AT2G19940
4. L-glutamate + N-acetyl-L-glutamate 5-semialdehyde <=> N-acetyl-L-ornithine + 2-oxoglutarate (EC 2.6.1.11; ACETYLORNTRANSAM-RXN)
   enzyme: acetylornithine transaminase, encoded by AT1G80600
5. N-acetyl-L-ornithine + H2O => L-ornithine + acetate (EC 3.5.1.16; ACETYLORNDEACET-RXN)
   enzyme: acetylornithine deacetylase, encoded by AT4G17830

Genes (10): AT2G37500, AT5G67430, AT1G60000, NAGS2, NAGS1, AT2G22905, NAGK, AT2G19940, WIN1, AT4G17830

Identifier: GLUTORN-PWY
Pathway class: L-Ornithine Biosynthesis
Part of: L-arginine biosynthesis I (via L-ornithine)
Linked pathways: L-ornithine -> L-arginine biosynthesis I (via L-ornithine)
References: PMID 16122935, 12633501, 3534538, 10692366

Summary:
Supporting evidence for this pathway in Arabidopsis thaliana col: This pathway is on the list of Common Viridiplantae Pathways (CVP) generated for the COMET project, which includes pathways that are thought to be present in all or most Viridiplantae species including algae. All UPP pathways are automatically imported into databases regardless of Pathologic predictions. Summary from MetaCyc: General Background While the amino acid L-ornithine is not involved directly in protein synthesis, it is an important intermediate in many metabolic pathways, such as the urea cycle and the biosynthesis of several compounds, including arginine (see L-arginine biosynthesis I (via L-ornithine) and L-arginine biosynthesis II (acetyl cycle)), proline (see L-proline biosynthesis III (from L-ornithine) and L-proline biosynthesis II (from arginine)), and putrescine (putrescine biosynthesis III), which leads to the biosynthesis of other polyamines and pyrimidines. It is also involved in ornithine lipid biosynthesis. This pathway documents the synthesis of L-ornithine from L-glutamate via N-acetylated intermediates. The presumed reason for the acetylation is that it prevents the spontaneous cyclization of glutamate derivatives, which leads to proline biosynthesis (see L-proline biosynthesis I (from L-glutamate)), thus keeping the pathways leading to arginine and proline separate ([PMID 12633501] and references therein). Two alternative pathways have evolved, which differ in the way the key intermediate N-acetyl-L-glutamate (NAG) is formed, and in the way the acetyl group is removed from another intermediate, N-acetyl-L-ornithine. In this pathway, which is less common, NAG is formed by NAG synthase, and N-acetyl-L-ornithine is hydrolyzed by the enzyme acetylornithine deacetylase, forming L-ornithine and acetate. In the other pathway (see L-arginine biosynthesis II (acetyl cycle)), which is found in most of the prokaryotic and eukaryotic microbes investigated up to now, the two reactions are linked: the acetyl group which is removed from N-acetyl-L-ornithine is recycled onto L-glutamate, regenerating N-acetyl-L-glutamate (NAG). About This Pathway This ornithine biosynthesis pathway has been found in the Enterobacteriaceae Escherichia coli and Salmonella enterica [PMID 3534538], the Vibrionaceae [PMID 10692366], the Gram-negative bacterium Myxococcus xanthus [PMID 9829957], and the archaeon Sulfolobus solfataricus. In it L-glutamate is acetylated to NAG by the enzyme N-acetylglutamate synthase, encoded by the EG10063 gene. The acetyl donor for this reaction is acetyl-CoA. NAG is then converted in several enzymatic steps to N-acetyl-L-ornithine. The acetyl group is removed in the form of acetate by the enzyme acetylornithine deacetylase, encoded by the EG11286 gene, resulting in L-ornithine.
